Organism: Mus musculus
Source: PhosphoSitePlus regulatory sites

Modified sites with a known effect (1):
- S107 phosphorylation: RTRKRKQsGQCPARP | domain bZIP_2 | function: intracellular localization | PMID 32673756

Protein: Ddit3 (DNA-damage inducible transcript 3)
Protein type: Autophagy; DNA-binding; Oncoprotein; Transcription factor
UniProt: P35639
